Organism: Bos taurus
Type: enzyme
General function: Involved in zinc ion binding

Associated metabolites:
Zinc

Protein: MARCH7 protein (gene 07-Mar, UniProt A6QR47, BMDBP02458)